# CHEVI tethering complex
Organism: Homo sapiens
Complex Portal accession: CPX-6241
Also called: Class C homologs in endosome-vesicle interaction complex; SPE-39 - VPS33B complex
Assembly: Heterodimer

Multisubunit tethering complex that plays an essential role in in delivery of cargoes in several cell types. it is also implicated in phagosome-lysosome and in endosome-lysosome fusion. Genetic defects in its subunits lead to the arthrogryposis, renal dysfunction and cholestasis syndrome (ARC).

Gene Ontology: vesicle tethering complex (GO:0099023); endosome (GO:0005768); phagosome-lysosome fusion (GO:0090385)

Components:
1. VPS33B (Vacuolar protein sorting-associated protein 33B, UniProt Q9H267), 1 copy
2. VIPAS39 (Spermatogenesis-defective protein 39 homolog, UniProt Q9H9C1), 1 copy

Disease: Arthrogryposis - renal dysfunction - cholestasis [Orphanet:2697]: Arthrogryposis-Renal dysfunction-Cholestasis (ARC) syndrome is a multisystem disorder, characterized by neurogenic arthrogryposis multiplex congenita, renal tubular dysfunction and neonatal cholestasis with low serum gamma-glutamyl transferase activity.
hu.MAP: huMAP3_01906.1
Evidence: physical interaction evidence used in manual assertion (ECO:0000353); intact:EBI-10899047
References: PMID 29778605, PMID 27555442, PMID 23918659